(2S)-naringenin + ATP + H2O = naringenin 7-O-phosphate + AMP + phosphate + 2 H(+)
Rhea reaction RHEA:87935

Left side:
- (2S)-naringenin [(S)-naringenin]: CHEBI:17846; formula C15H12O5, charge 0; SMILES O=C1C[C@@H](c2ccc(O)cc2)Oc2cc(O)cc(O)c21
- ATP [ATP(4−)]: CHEBI:30616; formula C10H12N5O13P3, charge -4; SMILES Nc1ncnc2c1ncn2[C@@H]1O[C@H](COP(=O)([O-])OP(=O)([O-])OP(=O)([O-])[O-])[C@@H](O)[C@H]1O
- H2O [water]: CHEBI:15377; formula H2O, charge 0; SMILES O
Right side:
- naringenin 7-O-phosphate [naringenin 7-O-phosphate(2−)]: CHEBI:747513; formula C15H11O8P, charge -2
- AMP [adenosine 5'-monophosphate(2−)]: CHEBI:456215; formula C10H12N5O7P, charge -2; SMILES Nc1ncnc2c1ncn2[C@@H]1O[C@H](COP(=O)([O-])[O-])[C@@H](O)[C@H]1O
- phosphate [hydrogenphosphate]: CHEBI:43474; formula HO4P, charge -2; SMILES O=P([O-])([O-])O
- 2 x H(+) [hydron]: CHEBI:15378; formula H, charge 1; SMILES [H+]
Status: approved, chemically balanced.
Cross-references: MetaCyc RXN-25719
Comment: Published in: Hsu, C., Tsai, H.Y., Chen, S.D., Chang, C.F. and Su, N.W. Molecular insights into a promiscuous dikinase catalyzing monophosphorylation of structurally diverse natural polyphenols. ACS Catalysis 15 (2025) 13179–13191. DOI:10.1021/acscatal.5c03147

Literature: PMID:36084586
